Events in order:
1. Molecular initiating event: Activation, Nicotinic acetylcholine receptor [molecular level]
2. Key event: Desensitization, Nicotinic acetylcholine receptor [molecular level]
3. Key event: Decrease of neuronal network function [organ level]
4. Key event: Impairment, Learning and memory [individual level]
5. Key event: Abnormal, Roll change within caste [population level]
6. Key event: Reduced, Brood care [population level]
7. Adverse outcome: impaired, Larval development [population level]
8. Adverse outcome: Death/Failure, Colony [population level]

Causal links:
- Activation, Nicotinic acetylcholine receptor leads to Desensitization, Nicotinic acetylcholine receptor (adjacent)
- Desensitization, Nicotinic acetylcholine receptor leads to Decrease of neuronal network function (adjacent)
- Decrease of neuronal network function leads to Impairment, Learning and memory (adjacent)
- Impairment, Learning and memory leads to Abnormal, Roll change within caste (adjacent)
- Abnormal, Roll change within caste leads to Reduced, Brood care (adjacent)
- Reduced, Brood care leads to impaired, Larval development (adjacent)
- impaired, Larval development leads to Death/Failure, Colony (adjacent)

Taxa (evidence): Honey bee

Name: Nicotinic acetylcholine receptor activation contributes to abnormal roll change within the worker bee caste leading to colony loss/failure 2
Adverse outcome pathway 90, AOP-Wiki. Short name: nAChR activation - colony loss 8

Evidence for chemical initiation (Activation, Nicotinic acetylcholine receptor):
Text from LaLone et al. (2017) Weight of evidence evaluation of a network of adverse outcome pathways linking activaiton of the nicotinic acetylcholine receptor in honey bees to colony death. Science of the Total Environment 584-585, 751-775:
"The nicotinoids and neonicotinoids are both agonists of the nAChR
(Tomizawa and Casida, 2003); however, neonicotinoids are the primary
chemicals considered in the AOPs relevant to bees.
The potency of a nAChR agonist is dependent on the receptor subunit
composition, structurally important amino acid residues at the
binding site, and the ionization status of the chemical at physiological
pH (Tomizawa and Casida, 2003; Dani and Bertrand, 2007). For example,
nicotine is a classical vertebrate nAChR agonist; however, it has relatively
low affinity (and insecticidal activity) for the invertebrate
nAChR. Due to ionization, nicotine is poor at passing though the ion-impermeable
barrier surrounding the insect central nervous system(CNS;
Tomizawa and Casida, 2003). Conversely, non-ionizable neonicotinoids
readily translocate into the insect CNS and have high affinity for the
nAChR (e.g., Drosophila nAChR IC50 4.6 nM imidacloprid), with limited
or no binding activity to vertebrate nAChR (Tomizawa and Casida,
2003). Various studies have demonstrated that similarities and differences
in key amino acid residues in the ligand binding domain across
species can lead to structural and binding site differences that dictate
chemical interaction with the receptor (Dani and Bertrand, 2007;
Matsuda et al., 2009; Tomizawa and Casida, 2009; Jones and Sattelle,
2010; LaLone et al., 2016). Due to the intended insecticidal action of
neonicotinoids, a growing number of studies have been conducted to
evaluate potential adverse effects in non-target species such as honey
bees exposed to neonicotinoids, particularly imidacloprid, clothianidin,
and thiamethoxam. Some of the results of these studies are included
in subsequent AOP descriptions."